Possible Homo sapiens genes, matched automatically to the figure's text: CASP12, PIK3CB, CASP8, CASP6, CASP7, AKT3, PIK3CD, GPR135, CASP5, CASP14, CASP10, PIK3R4, PIK3CA, CASP4, CASP3, AKT1, AKT2, CASP9, CASP2, PIK3CG, PIK3R3, CASP1, BCL2, PIK3R5, PIK3R6

Caption: Proposed mechanism of PAF-induced enterocyte apoptosis and its inhibition by PUFA. Survival signals maintain a baseline PI 3-kinase activity, resulting in Akt phosphorylation and a steady-state inhibitory effect on the mitochondrial death signaling. Activation of the palmitoylated PAF receptor (PAFR) relays a strong inhibitory signaling to PI 3-kinase, resulting in loss of phosphatidylinositol (3,4,5)-trisphosphate (PIP3), dephosphorylation of Akt, and activation of the mitochondrial death pathway. PUFA can interfere with this mechanism by inhibiting palmitoylation of the PAFR and other members of the receptor signal transduction complex (not shown for simplicity). The effect of PAFR activation is mimicked by direct inhibition of PI 3-kinase with LY-294002, but this effect cannot be counteracted by PUFA because palmitoylation is not involved in the signaling downstream of PI 3-kinase. Heterologous overexpression of Bcl-2 can limit both PAF-induced and PI 3-kinase-inhibition-induced apoptosis at the level of mitochondrial protection.
Paper: Polyunsaturated fatty acids block platelet-activating factor-induced phosphatidylinositol 3 kinase/Akt-mediated apoptosis in intestinal epithelial cells. Jing Lu, et al. Am J Physiol Gastrointest Liver Physiol. ;294(5):G1181-G1190. PMC2692041, Fig. 7
Pathway figure: PAF-induced enterocyte apoptosis and its inhibition by PUFA
